Organism: Myxoma virus (strain Lausanne) (MYXV)
Source: UbiBrowser, known E3 ligase substrates

Substrates (1):
- CD4: PMID 22199232

E3 family: RING
E3 ubiquitin ligase: LAP
